gibberellin A12 biosynthesis

Source: MetaCyc pathway diagram

Identifier: PWY-5034

Processes:
1. NADPH + H+ + ent-kaurene + O2 => ent-kaurenol + H2O + NADP+
   catalysed by: GA3 [chloroplast]; PsKO1; ent-kaurene oxidase
2. NADPH + O2 + H+ + ent-kaurenol => 2 H2O + ent-kaurenal + NADP+
   catalysed by: PsKO1; ent-kaurene oxidase; GA3 [chloroplast]
3. NADPH + ent-kaurenal + O2 => NADP+ + H2O + ent-kaur-16-en-19-oate
   catalysed by: PsKO1; ent-kaurene oxidase; GA3 [chloroplast]
4. ent-kaur-16-en-19-oate + O2 + H+ + NADPH => ent-7α-hydroxykaur-16-en-19-oate + H2O + NADP+
   catalysed by: PsKAO1; AtKAO2; AtKAO1; gibberellin 3β-hydroxylase / ent-kaurenoate oxidase; ent-kaurenoate oxidase
5. NADPH + O2 + H+ + ent-7α-hydroxykaur-16-en-19-oate => 2 H2O + gibberellin A12-aldehyde + NADP+
   catalysed by: ent-kaurenoate oxidase; PsKAO1; gibberellin 3β-hydroxylase / ent-kaurenoate oxidase; AtKAO2; AtKAO1
6. gibberellin A12-aldehyde + O2 + NADPH => H2O + NADP+ + gibberellin A12
   catalysed by: PsKAO1; AtKAO2; AtKAO1; gibberellin 3β-hydroxylase / ent-kaurenoate oxidase; ent-kaurenoate oxidase
